Pathway figure: Model for the cross-talk of G1/S transcriptional regulation, H3K4 methylation, and benomyl toxicity
Paper: Coordination of Cell Cycle Progression and Mitotic Spindle Assembly Involves Histone H3 Lysine 4 Methylation by Set1/COMPASS. Traude H. Beilharz, et al. Genetics. 2017 Jan;205(1):185-199. PMC5223502, F8

Caption: Model for the cross-talk of G1/S transcriptional regulation, H3K4 methylation, and benomyl toxicity. Defective H3K4 methylation resulting from the absence of Set1, or absence of the PHD subunit Pho23 of Rpd3L, results in resistance toward benomyl as does defective gene regulation during G1/S in Δmbp1 and Δswi4 cells. Benomyl activates the SAC by destabilizing microtubules. Mutations in aurora kinase (ipl1-2) interfere with activation of the SAC, resulting in improper chromosome segregation in the presence of benomyl. Absence of H3K4 methylation and defective G1/S transcriptional control antagonize the biological effect of benomyl in the presence of both WT and mutant aurora kinase, consistent with a role downstream of the SAC. The 3′→5′ exonuclease Rrp6, Tub3, and Tub2 tubulins are required for this antagonistic pathway.
